Pja2: innate immunity interactions
Curated in InnateDB. Organism: Mus musculus.

- Stat4 interacts with Pja2 (transcriptional regulation; Pja2 dna). chromatin immunoprecipitation array, CD4-positive helper T cell, PMID 19710469